A compound

## Properties
  Formula: C3H6O3
  Exact mass: 90.0317
  Mol weight: 90.08

## Reactions
  this compound + 2 Ferricytochrome c <=> Pyruvate + 2 Ferrocytochrome c + 2 H+ (R00196, EC 1.1.2.3)
  this compound + Oxygen <=> Acetate + CO2 + H2O (R00319, EC 1.13.12.4)
  this compound + NAD+ <=> Pyruvate + NADH + H+ (R00703, EC 1.1.1.27)
  this compound <=> Formate + Acetaldehyde (R00753, EC 4.1.2.36)
  (S)-Lactaldehyde + NAD+ + H2O <=> this compound + NADH + H+ (R01446, EC 1.2.1.22)
  this compound + Oxaloacetate <=> (S)-Malate + Pyruvate (R01447, EC 1.1.99.7)
  Lactoyl-CoA + Propanoate <=> this compound + Propanoyl-CoA (R01449, EC 2.8.3.1)
  this compound <=> (R)-Lactate (R01450, EC 5.1.2.1)
  Lactoyl-CoA + Acetate <=> this compound + Acetyl-CoA (R05508, EC 2.8.3.1)
  2,4-Diketo-3-deoxy-L-fuconate + H2O <=> this compound + Pyruvate (R10691, EC 3.7.1.26)
  (S)-Malate <=> this compound + CO2 (R11074, EC 4.1.1.101)
  this compound + Oxygen <=> Pyruvate + Hydrogen peroxide (R11996, EC 1.1.3.2)
  this compound + 2 NAD+ + 2 Reduced ferredoxin <=> Pyruvate + 2 NADH + 2 Oxidized ferredoxin (R13050, EC 1.1.1.436)

## Pathways
  Glycolysis / Gluconeogenesis (map00010)
  Fructose and mannose metabolism (map00051)
  Pyruvate metabolism (map00620)
  Propanoate metabolism (map00640)
  Styrene degradation (map00643)
  Metabolic pathways (map01100)
  Biosynthesis of secondary metabolites (map01110)
  Microbial metabolism in diverse environments (map01120)
  cAMP signaling pathway (map04024)
  HIF-1 signaling pathway (map04066)
  Efferocytosis (map04148)
  Glucagon signaling pathway (map04922)
  Central carbon metabolism in cancer (map05230)

## Networks
  Glycogen metabolism (nt06017)
  Efferocytosis (nt06535)

## Classification
  Compounds with biological roles > Organic acids > Carboxylic acids > Hydroxycarboxylic acids

Name of this compound: (S)-Lactate
KEGG compound C00186
Also called: L-Lactate; L-Lactic acid

## Cross-references
  CAS: 79-33-4
  PubChem: 3486
  ChEBI: 16651 422
  KNApSAcK: C00001191
  PDB-CCD: 2OP[PDBj]
  J-GLOBAL: J9.134K
